Reaction: 2 H(+) (MNXM1) + dAMP (MNXM432) + 2 phosphate (MNXM9) = dATP (MNXM286) + 2 H2O (WATER)
Mass and charge balanced.
Compounds:
- H(+) (MNXM1; mnx:PROTON), H, charge 1, SMILES [H+]
- dAMP (MNXM432; chebi:58245), C10H12N5O6P, charge -2, SMILES NC1=NC=NC2=C1N=CN2[C@H]1C[C@H](O)[C@@H](COP(=O)([O-])[O-])O1
- phosphate (MNXM9; chebi:43474), HO4P, charge -2, SMILES [H]OP(=O)([O-])[O-]
- dATP (MNXM286; chebi:61404), C10H12N5O12P3, charge -4, SMILES NC1=NC=NC2=C1N=CN2[C@H]1C[C@H](O)[C@@H](COP(=O)([O-])OP(=O)([O-])OP(=O)([O-])[O-])O1
- H2O (WATER; mnx:WATER), H2O, charge 0, SMILES [H]O[H]

The same reaction in each source database:
- MetaCyc: dATP + 2 H2O => dAMP + 2 phosphate + 2 H+
- Rhea: dATP + 2 H2O = dAMP + 2 phosphate + 2 H(+)
- ModelSEED: 2 H2O + dATP = 2 Phosphate + 3 H+ + dAMP

Names: apyrase
EC numbers: 3.6.1.5 (apyrase)
Source identifiers: MetaCyc RXN-14195, Rhea 64924, ModelSEED rxn41371
MetaNetX MNXR118560
